TAP-GLUME (cpd29587) in ModelSEED biochemistry

Formed in:
- S-Adenosyl-L-methionine + TAP-GLU <=> S-Adenosyl-homocysteine + TAP-GLUME (rxn27759, EC 2.1.1.-)
Consumed in:
- H2O + TAP-GLUME <=> Methanol + TAP-GLU (rxn27988, EC 3.1.1.-)